MNXR158963: Oxidation of S-ibuprofen to 2-hydroxy-ibuprofen in heaptocytes

Reaction: 2-hydroxy-S-ibuprofen + NADP(+) + H2O = Ibuprofen-S + O2 + NADPH
Not balanced or not checked.
Compounds:
- 2-hydroxy-S-ibuprofen (MNXM1091703; biggM:2hibup__S)
- NADP(+) (MNXM5; chebi:58349), C21H25N7O17P3, charge -3, SMILES NC(=O)C1=CC=C[N+]([C@@H]2O[C@H](COP(=O)([O-])OP(=O)([O-])OC[C@H]3O[C@@H](N4C=NC5=C4N=CN=C5N)[C@H](OP(=O)([O-])[O-])[C@@H]3O)[C@@H](O)[C@H]2O)=C1
- H2O (WATER; mnx:WATER), H2O, charge 0, SMILES [H]O[H]
- Ibuprofen-S (MNXM1093222; biggM:ibup__S)
- O2 (MNXM735438; chebi:15379), O2, charge 0, SMILES O=O
- NADPH (MNXM738702; chebi:57783), C21H26N7O17P3, charge -4, SMILES NC(=O)C1=CN([C@@H]2O[C@H](COP(=O)([O-])OP(=O)([O-])OC[C@H]3O[C@@H](N4C=NC5=C4N=CN=C5N)[C@H](OP(=O)([O-])[O-])[C@@H]3O)[C@@H](O)[C@H]2O)C=CC1

The same reaction in each source database:
- BiGG IBUP_SCYP2hep (Oxidation of S-ibuprofen to 2-hydroxy-ibuprofen in heaptocytes): H2O H2O + Nicotinamide adenine dinucleotide phosphate + 2-hydroxy-S-ibuprofen = H+ + Nicotinamide adenine dinucleotide phosphate - reduced + O2 O2 + Ibuprofen-S
